uncharacterized protein
KEGG ortholog K09780

Functional classification
* KEGG Orthology (KO) > Not Included in Pathway or Brite > Poorly characterized > Function unknown

Genes in model organisms
* Escherichia coli K-12 MG1655: yciI
* Pseudomonas aeruginosa PAO1: PA3202
* Synechocystis sp. PCC 6803: ssl2595

Cross-references
* COG: COG2350
